# laminin, alpha 4
KEGG ortholog K06241
Symbol: LAMA4

[Pathways]
  PI3K-Akt signaling pathway (map04151)
  Focal adhesion (map04510)
  ECM-receptor interaction (map04512)
  Integrin signaling (map04518)
  African trypanosomiasis (map05143)
  Toxoplasmosis (map05145)
  Amoebiasis (map05146)
  Human papillomavirus infection (map05165)
  Pathways in cancer (map05200)
  Small cell lung cancer (map05222)

[Diseases]
  Dilated cardiomyopathy (H00294)

[Genes in model organisms]
  Homo sapiens (human): LAMA4
  Mus musculus (house mouse): Lama4
  Rattus norvegicus (rat): Lama4
  Danio rerio (zebrafish): lama4

[References]
  Richards A et al. The complete cDNA sequence of laminin alpha 4 and its relationship to the other human laminin alpha chains. Eur J Biochem 238:813-21 (1996) PMID:8706685
  Iivanainen A et al. Primary structure and expression of a novel human laminin alpha 4 chain. FEBS Lett 365:183-8 (1995) PMID:7781776
